Later, Abbiati and Arcadi reported the Pd/Cu-catalyzed synthesis of 4-substituted-2-phenylimidazoles 5-143 via an arylative cyclization of N-propargyl-benzylamidines 5-142 with aryl iodides
PMC3650130
